Category: Junctional Epidermolysis Bullosa
Organism: Homo sapiens
Source: DisGeNet, disease

Members (5):
- COL17A1, ITGB4, LAMA3, LAMB3, LAMC2